Organism: Homo sapiens
Source: OmniPath curated lncRNA targets

Targets, direction not stated (1):
- IRF3 (interferon regulatory factor 3): ncRDeathDB; PMID 23755934

lncRNA: sfRNA
